Ademetionine (INN)
KEGG drug D07128
Also called: Transmetil (TN)

Properties
Formula: C15H22N6O5S
Exact mass: 398.1372
Mol weight: 398.44

Efficacy
Anti-inflammatory, Antirheumatic

Classification
Anatomical Therapeutic Chemical (ATC) classification > A ALIMENTARY TRACT AND METABOLISM > A16 OTHER ALIMENTARY TRACT AND METABOLISM PRODUCTS > A16A OTHER ALIMENTARY TRACT AND METABOLISM PRODUCTS > A16AA Amino acids and derivatives > A16AA02 Ademetionine

Comment
ATC code: A16AA02
Chemical structure group: DG00144

Cross-references
CAS: 17176-17-9
PubChem: 51091467
LigandBox: D07128
NIKKAJI: J252.823A
